A compound

## Properties
* Formula: C20H24ClN3S. (CH4SO3)2
* Exact mass: 565.1142
* Mol weight: 566.16

The compound described above: Prochlorperazine mesylate
KEGG compound C13524
Also called: Prochlorperazine mesilate; Novamin; Prochlorperazine methanesulfonate

## Comment
* Same as: D02022

## Cross-references
* CAS: 51888-09-6
* PubChem: 853893
* ChEBI: 34932
* NIKKAJI: J299.340F
